DELE1 (Homo sapiens): relations recorded in Comparative Toxicogenomics Database
Pathway Commons computed the links between genes from records about chemicals. Many just mean that two genes share a chemical or a treatment in the cited papers.

DELE1 has its expression controlled by NOG [PMID 27188386].
DELE1 is affected by (+)-catechin [PMID 24763279]; 4,4'-sulfonyldiphenol [PMID 31601247]; Copper [PMID 20971185]; N(alpha)-methyl-L-tryptophan [PMID 31054353]; acrylamide [PMID 32763439]; aflatoxin B1 [PMID 30157460]; atrazine [PMID 22378314]; dorsomorphin [PMID 27188386]; doxorubicin [PMID 29803840]; quercitrin [PMID 25193878]; valproic acid [PMID 23179753, 26272509, 27188386].